D-glycero-D-manno-heptose 7-phosphate biosynthesis in Burkholderia mallei (strain ATCC 23344)

Class: Carbohydrate biosynthesis

Sub-pathway: D-glycero-alpha-D-manno-heptose 7-phosphate and D-glycero-beta-D-manno-heptose 7-phosphate from sedoheptulose 7-phosphate
Step 1 of 1: Phosphoheptose isomerase, gene gmhA (BMA2295), UniProt Q9AI36, EC 5.3.1.28
  2 D-sedoheptulose 7-phosphate = D-glycero-alpha-D-manno-heptose 7-phosphate + D-glycero-beta-D-manno-heptose 7-phosphate [RHEA:27489]
  Cofactors: Zn(2+)
  Location: Cytoplasm
  Evidence for the pathway: by sequence model
